Pathway figure: LSECs in MASLD
Paper: MASLD development: From molecular pathogenesis toward therapeutic strategies. Zhu Yang, et al. Chin Med J (Engl). 2025 Jul 10;138(15). PMC12321477, F3
Possible Homo sapiens genes, matched automatically to the figure's text: HES1, STAT3, POFUT1, VCAM1, ICAM1, CCL2, IL6

Caption: Roles of LSECs in MASLD. Normal LSECs are characterized by the absence of a basement membrane and the presence of open fenestrae, while capillarized LSECs lose fenestrae and develop a basement membrane. During capillarization, eNOS activity is diminished with low production of NO. The Notch-eNOS signaling pathway in LSECs contributes to liver fibrosis. POFUT1 downregulation aggravates liver fibrosis via the Notch/HES1/STAT3 signaling axis. Excessive oxLDL promotes LSEC capillarization via NF-κB activation, endothelial injury, and defenestration. Proinflammatory LSECs overexpress adhesion molecules, chemokines, and cytokines and accelerate inflammation. CCL2: Chemokine C-C motif ligand 2; eNOS: Endothelial NO synthase; HES1: Hairy and enhancer of split 1; HSCs: Hepatic stellate cells; ICAM-1: Intercellular adhesion molecule-1; IL-6: Interleukin 6; L-NAME: N-nitro-L-arginine methyl ester; LOX1: Lectin-like oxLDL receptor 1; LSECs: Liver sinusoidal endothelial cells; MASLD: Metabolic dysfunction-associated steatotic liver disease; NF-κB: Nuclear factor Kappa-light-chain-enhancer of activated B cells; NO: Nitric oxide; Notch: Neurogenic locus notch homolog protein; oxLDL: Oxidized low-density lipoprotein; POFUT1: Protein O-fucosyltransferase 1; STAT3: Signal transducer and activator of transcription 3; TNF-α: Tumor necrosis factor α; VAP-1: Vascular adhesion protein-1; VCAM-1: Vascular cell adhesion molecule-1
